A lipid-related gene of Saccharomyces cerevisiae S288c (LIPID MAPS Proteome Database).

EC Number: 3.1.1.13
Catalytic Activity: A steryl ester + H(2)O = a sterol + a fatty acid.
Function: Mediates the hydrolysis of steryl esters. Required for mobilization of steryl ester, thereby playing a central role in lipid metabolism. {ECO:0000269 PubMed:15632184, ECO:0000269 PubMed:15713625}.
Ptm: Not glycosylated.
Similarity: Belongs to the AB hydrolase superfamily. {ECO:0000305}.
Subcellular Location: Cell membrane {ECO:0000269 PubMed:15632184, ECO:0000269 PubMed:15713625}; Single-pass type II membrane protein {ECO:0000269 PubMed:15632184, ECO:0000269 PubMed:15713625}.
BioCyc pathways: sterol:steryl ester interconversion; sterol:steryl ester interconversion (yeast)
GO function: sterol esterase activity (IDA)
GO process: cell wall mannoprotein biosynthetic process (IMP); lipid catabolic process (IEA); sterol metabolic process (IMP)
GO component: integral component of membrane (IDA); plasma membrane (IDA)
Domains: Alpha/Beta hydrolase fold; Partial AB-hydrolase lipase domain

Name of this entry: YEH2, Yeh2p (Saccharomyces cerevisiae S288c).